7 reactions in ModelSEED biochemistry, ordered through shared intermediates.

1. 3-methylmercaptopropionyl-CoA ligase (rxn23009): ATP + CoA + 3-Methylthiopropionate <=> PPi + AMP + 3-S-methylthiopropionyl-CoA. EC 6.2.1.-, 6.2.1.44; dG'0 -2.8 +/- 0.4 kcal/mol (eQuilibrator)
2. unnamed reaction (rxn47075): 3-S-methylthiopropionyl-CoA + ETF-Oxidized <=> methylthioacryloyl-CoA + ETF-Reduced
3. 3-methylmercaptopropionyl-CoA dehydrogenase (rxn23010): FADH2 + methylthioacryloyl-CoA => FAD + 3-S-methylthiopropionyl-CoA. EC 1.3.8.-
4. dimethylsulfoniopropionate demthylase (rxn25795): H+ + 5-Methyltetrahydrofolate + 3-Methylthiopropionate <=> Tetrahydrofolate + DMSP. EC 2.1.1.-, 2.1.1.269
5. S,S-Dimethyl-beta-propiothetin dimethyl-sulfide-lyase (rxn01876): DMSP => H+ + Acrylate + Methyl sulfide. EC 4.4.1.3
6. unnamed reaction (rxn47120): H+ + 3-Methylthiopropionate + 5-METHYL-THF-GLU-N <=> DMSP + THF-GLU-N. EC 2.1.1.269
7. methylthioacryloyl-CoA hydrolase (decarboxylating, acetaldehyde forming) (rxn23011): 2 H2O + methylthioacryloyl-CoA => CoA + CO2 + Acetaldehyde + MTTL. EC 3.1.2.-, 4.2.1.155

Name of this MetaCyc pathway: superpathway of dimethylsulfoniopropanoate degradation
Classes: Dimethylsulfoniopropanoate Degradation; Sulfur Compound Metabolism; Inorganic Nutrient Metabolism; Degradation/Utilization/Assimilation
Contains: dimethylsulfoniopropanoate degradation I (cleavage); dimethylsulfoniopropanoate degradation III (demethylation); methylthiopropanoate degradation I (cleavage)